Curated chemical-gene interactions, Comparative Toxicogenomics Database
Organism: Mus musculus

Interactions in context:
- the compound inhibits the reaction [gelsenicine results in increased phosphorylation of ATP1A1 protein] (PMID 34389372)
- the compound inhibits the reaction [gelsenicine results in increased phosphorylation of ATP1A2 protein] (PMID 34389372)
- the compound inhibits the reaction [gelsenicine results in increased phosphorylation of ATP2B1 protein] (PMID 34389372)
- the compound inhibits the reaction [gelsenicine results in increased phosphorylation of CACNA1A protein] (PMID 34389372)
- the compound inhibits the reaction [gelsenicine results in increased phosphorylation of CACNA1B protein] (PMID 34389372)
- the compound inhibits the reaction [gelsenicine results in increased phosphorylation of CACNB1 protein] (PMID 34389372)
- the compound inhibits the reaction [gelsenicine results in increased phosphorylation of CACNB4 protein] (PMID 34389372)
- the compound inhibits the reaction [gelsenicine results in increased phosphorylation of CDK5 protein] (PMID 34389372)
- DDO protein affects the abundance of the compound (PMID 16516413)
- the compound inhibits the reaction [gelsenicine results in increased phosphorylation of DLGAP1 protein] (PMID 34389372)
- the compound inhibits the reaction [gelsenicine results in increased phosphorylation of FYN protein] (PMID 34389372)
- the compound inhibits the reaction [gelsenicine results in increased phosphorylation of GPHN protein] (PMID 34389372)
- the compound inhibits the reaction [gelsenicine results in increased phosphorylation of GSK3B protein] (PMID 34389372)
- the compound inhibits the reaction [gelsenicine results in increased phosphorylation of HCN2 protein] (PMID 34389372)
- the compound inhibits the reaction [gelsenicine results in increased phosphorylation of LMNA protein] (PMID 34389372)
- the compound inhibits the reaction [gelsenicine results in increased phosphorylation of MAPT protein] (PMID 34389372)
- the compound inhibits the reaction [gelsenicine results in increased phosphorylation of NOS1 protein] (PMID 34389372)
- the compound inhibits the reaction [gelsenicine results in increased phosphorylation of PRKCG protein] (PMID 34389372)
- the compound inhibits the reaction [gelsenicine results in increased phosphorylation of RAB3A protein] (PMID 34389372)
- the compound inhibits the reaction [gelsenicine results in increased phosphorylation of RIMS1 protein] (PMID 34389372)
- the compound inhibits the reaction [gelsenicine results in increased phosphorylation of SHANK3 protein] (PMID 34389372)
- the compound inhibits the reaction [gelsenicine results in increased phosphorylation of STXBP1 protein] (PMID 34389372)
- the compound inhibits the reaction [gelsenicine results in increased phosphorylation of SYN1 protein] (PMID 34389372)
- the compound inhibits the reaction [gelsenicine results in increased phosphorylation of TUBA1B protein] (PMID 34389372)
- the compound inhibits the reaction [gelsenicine results in increased phosphorylation of VDAC2 protein] (PMID 34389372)

Effects on cell and tissue processes:
- the compound results in increased apoptotic chromosome condensation, in Cerebral Cortex, Neurons, Cells, Cultured (PMID 28842862)
- Dizocilpine Maleate inhibits the reaction [the compound promotes the reaction [Potassium results in increased glutamate secretion]], in Cerebral Cortex, Synaptosomes (PMID 25771393)
- the compound promotes the reaction [Potassium results in increased glutamate secretion], in Cerebral Cortex, Synaptosomes (PMID 25771393)
- 2-Amino-5-phosphonovalerate inhibits the reaction [the compound affects neuronal signal transduction], in Corpus Striatum, Neurons (PMID 18842900)
- DDO protein affects the reaction [the compound results in increased neuronal signal transduction], in Substantia Nigra, Dopaminergic Neurons (PMID 26707656)
- Dizocilpine Maleate inhibits the reaction [the compound affects neuronal signal transduction], in Corpus Striatum, Neurons (PMID 18842900)
- the compound affects neuronal signal transduction, in Corpus Striatum, Neurons (PMID 18842900)
- the compound results in increased neuronal signal transduction, in Substantia Nigra, Dopaminergic Neurons (PMID 26707656)
- the compound results in decreased neuron projection maintenance, in Cerebral Cortex, Axons, Cells, Cultured (PMID 28842862)
- beta-N-methylamino-L-alanine promotes the reaction [the compound results in increased positive regulation of neuron death], in Cerebral Cortex, Neurons, Astrocytes, Cells, Cultured (PMID 17098435)
- Dizocilpine Maleate inhibits the reaction [the compound results in increased positive regulation of neuron death], in Cerebral Cortex, Neurons, Astrocytes, Cells, Cultured (PMID 17098435)
- the compound results in increased positive regulation of neuron death, in Cerebral Cortex, Neurons, Astrocytes, Cells, Cultured (PMID 17098435)

Compound: N-Methylaspartate (MeSH D016202)
